abscisic acid degradation by glucosylation

Organisms with evidence: Arabidopsis thaliana, Vigna angularis
Source: MetaCyc

Reactions in order:
1. β-D-glucopyranosyl abscisate + H2O => 2-cis-abscisate + D-glucopyranose + H+ (EC 3.2.1.175; RXN-11469)
   enzyme: abscisic acid glucose ester β-glucosidase [Arabidopsis thaliana], encoded by BG2 (At2g32860); located in central vacuole
   enzyme: abscisic acid glucose ester β-glucosidase [Arabidopsis thaliana], encoded by BG1 (At1g52400); located in endoplasmic reticulum
   follows step 2
2. UDP-α-D-glucose + 2-cis-abscisate => β-D-glucopyranosyl abscisate + UDP (EC 2.4.1.263; RXN-8155)
   enzyme: abscisic acid glucosyltransferase [Arabidopsis thaliana], encoded by UGT84B1 (At2g23260), UGT75B2 (At1g05530), UGT75B1 (At1g05560), UGT84B2 (At2g23250), UGT73B1 (At4g34138)
   enzyme: abscisic acid glucosyltransferase, gene not recorded (protein flavonol 7-O-glucosyltransferase / abscisic acid glucosyltransferase)
   enzyme: abscisic acid glycosyltransferase [Arabidopsis thaliana], encoded by UGT71B6 (At3g21780)
   enzyme: abscisic acid glucosyltransferase [Vigna angularis], encoded by AOG (Q8W3P8)

Genes (9): BG2, BG1, UGT84B1, UGT71B6, AOG, UGT75B2, UGT75B1, UGT84B2, UGT73B1

Identifier: PWY-5272
Synonyms: abscisic acid inactivation; abscisic acid degradation II; ABA conjugation pathway; abscisic acid conjugation pathway
Pathway class: Abscisic Acid Degradation; Metabolite Interconversion
Linked pathways: 2-cis-abscisate -> abscisic acid biosynthesis
Expected taxonomic range: Embryophyta
